# cellulose,hydrogen-donor:oxygen oxidoreductase (D-glucosyl C1-hydroxylating)
KEGG reaction R11745

Equation
Cellulose(n+m) + Reduced acceptor + Oxygen <=> [(1->4)-beta-D-Glucosyl]n-(1->4)-D-glucono-1,5-lactone + Cellulose(m) + Acceptor + H2O

Compounds
  H2O (C00001, H2O)
  Oxygen (C00007, O2)
  Acceptor (C00028)
  Reduced acceptor (C00030)
  Cellulose (C00760, (C6H10O5)n)
  [(1->4)-beta-D-Glucosyl]n-(1->4)-D-glucono-1,5-lactone (C21626)

Enzymes
  lytic cellulose monooxygenase (C1-hydroxylating) (EC 1.14.99.54)
